Interrelation of proteinases and TNF
Biomarkers in chronic obstructive pulmonary disease: confusing or useful?. Robert A Stockley. Int J Chron Obstruct Pulmon Dis. 2014;9:163-177. PMC3923613, F4

Interrelation of proteinases and TNF. Cigarette smoking leads to TNF release and sequential events leading to emphysema (1). Serine proteinases released by recruited neutrophils activate MMP12 and inactivate its’ cognate inhibitor/s (2). MMP12 inactivates α1AT facilitating its own activation by serine proteinases (3). MMP12 then leads to extracellular processing of the interaction of TNF with its receptor (4) facilitating the main pathway (1).Abbreviations: α1 AT, alpha 1-antitrypsin; CT, computed tomography; MMP12, matrix metallopeptidase 12; TIMP, tissue inhibitor of metalloproteinase; TNFα, tumor necrosis factor α.

Automatic matches of the figure's words to Homo sapiens gene names (unchecked): TNF, TIMP1, SERPINA1, MMP12
